Organism: Bacillus subtilis subsp. subtilis str. 168
Source: RegPrecise 3
Regulator type: RNA regulatory element
Size: 3 genes in 2 operons
Method: comparative genomics reconstruction; positions are relative to the first gene's start codon

Regulated operons:
Operon proI
  Element: GGAACGCTATGACGA... at -249 (score 79.1)
  proI (BSU23800): Pyrroline-5-carboxylate reductase (EC 1.5.1.2)
Operon proB-proA
  Element: ATTGAGCGTTGAAGA... at -262 (score 93.3)
  proB (BSU13120): Glutamate 5-kinase (EC 2.7.2.11)
  proA (BSU13130): Gamma-glutamyl phosphate reductase (EC 1.2.1.41)

Regulon: T-box(Pro) regulon
Biological process: Amino acid metabolism
Effector: Pro-tRNA
Regulator family: RF00230
Regulog: T-box(Pro) - Bacillales
